Compound: Vincristine sulfate
KEGG compound C13974

Properties:
  Formula: C46H56N4O10. H2SO4
  Exact mass: 922.3670
  Mol weight: 923.04

Comment:
  Same as: D02197

Cross-references:
  CAS: 2068-78-2
  PubChem: 854215
  ChEBI: 79401
